Organism: Saccharomyces cerevisiae S288C
Source: YeastPathways SGD 22.5

Steps:
1. glycine + a 5,10-methylenetetrahydrofolate + H2O <=> L-serine + a tetrahydrofolate (EC 2.1.2.1)
   enzyme: glycine hydroxymethyltransferase, encoded by SHM1 (YBR263W); evidence: experimental, PMID 8132653
   enzyme: serine hydroxymethyltransferase, encoded by SHM2 (YLR058C); evidence: experimental, PMID 8132653

Genes (2): SHM1, SHM2

This is the pathway serine biosynthesis from glyoxylate

Identifier: PWY3O-230
Synonyms: serine biosynthesis II
Pathway class: L-serine Biosynthesis
Part of: superpathway of serine and glycine biosynthesis
Linked pathways: glycine -> glycine biosynthesis III
References: PMID 7498764, 12525494, 14745783, 9398220, 15948949

Summary:
Serine is a proteinogenic amino acid and a precursor to the amino acids tryptophan, glycine, and cysteine. Serine is also the primary source of one-carbon units in folate-mediated one-carbon metabolism, a network of carbon transfer reactions required for the biosynthesis of methionine, thymidylate, and purines. S. cerevisiae possesses three major pathways for serine biosynthesis: a phosphoglycerate pathway that synthesizes serine from 3-phosphoglycerate, a threonine pathway that synthesizes serine from threonine-derived glycine, and a glyoxylate pathway that synthesizes serine from glyoxylate-derived glycine. The former two pathways operate when glucose is the carbon source while the latter pathway operates during growth on non-fermentable substrates.

In the glyoxylate pathway, glyoxylate is converted to glycine via alanine:glyoxylate aminotransferase (Agx1p). Glycine is then converted to serine via serine hydroxymethyltransferase (Shm1p/Shm2p). The reaction catalyzed by serine hydroxymethyltransferase is reversible; however the cytoplasmic isoform (SHM2) is thought to contribute more to serine catabolism while the mitochondrial isoform (SHM1) contributes to serine synthesis. The roles of SHM1 and SHM2 are reported to change in accordance to the nutritional requirements of the cell, particularly to the availability of serine or glycine. Despite the proposed preference of Shm2p for glycine synthesis, expression of SHM2 but not SHM1 is increased in the presence of glycine.

References: [PMID 12525494][PMID 14745783][PMID 9398220][PMID 15948949]
